MNXR205563: reaction in the MetaNetX namespace

Reaction: 13'-carboxy-alpha-tocotrienol (MNXM33314) [side 1] = 13'-carboxy-alpha-tocotrienol (MNXM33314) [side 2]
Mass and charge balanced. Transport between compartments.
Compounds:
- 13'-carboxy-alpha-tocotrienol (MNXM33314; chebi:139535), C29H42O4, charge 0, SMILES CC1=C(C)C2=C(CC[C@@](C)(CC/C=C(/C)CC/C=C(/C)CC/C=C(\C)C(=O)O)O2)C(C)=C1O

The same reaction in each source database:
- VMH HMR_6430: 13-carboxy-alpha-tocotrienol [endoplasmic reticulum] => 13-carboxy-alpha-tocotrienol [cytosol]
- VMH HMR_6431: 13-carboxy-alpha-tocotrienol [cytosol] => 13-carboxy-alpha-tocotrienol [mitochondrion]
